Overview of the glycolysis, phosphoketolase pathway and nucleoside catabolic pathway affected by the change of carbon source from glucose to ribose in three L
Global transcriptome response in Lactobacillus sakei during growth on ribose. Anette McLeod, et al. BMC Microbiol. 2011;11:145-145. PMC3146418, F2

Overview of the glycolysis, phosphoketolase pathway and nucleoside catabolic pathway affected by the change of carbon source from glucose to ribose in three L. sakei strains in this study. Genes which expression is up- or down-regulated are indicated with upward and downward pointing arrows, respectively, and are listed in Table 1. Black arrows indicate regulation in all three strains, and grey arrows indicate regulation in one or two strains. Schematic representation of CcpA-mediated CCR pathway is shown in the upper right corner. EII, enzyme II of the phosphotransferase system (PTS); EI, enzyme I, HPr, Histidine-containing protein; T, transport protein; P, phosphate; HPrK/P, HPr kinase/phosphatase; G6P, glucose-6-phosphate; F6P; fructose-6-phosphate; FBP, fructose-1,6-bisphosphate; G3P, glyceraldehyde-3-phosphate; DHAP, dihydroxyacetone phosphate; Gly3P, glycerol-3-phosphate; X5P, xylulose-5-phosphate; 1,3PG, 1,3-phosphoglycerate; 3PG, 3-phosphoglycerate; 2PG, 2-phosphoglycerate; PEP, phosphoenolepyruvate; glk, glucokinase; pgi, phosphoglucoisomerase; fbp, fructose-1,6-bisphosphatase; tpi, triose-phosphate isomerase; gap, glyceraldehyde-3-phosphate dehydrogenase; pgk, phosphoglycerate kinase; eno, enolase; rpi, ribose-5-phosphate isomerase; rpe, ribulose-phosphate 3-epimerase.
